USH2 complex
Homo sapiens, CORUM

It was shown that multiple domains of the four USH proteins interact among one another. Importantly, both WHRN and PDZD7 are required for the complex formation with USH2A and GPR98. In this USH2 quaternary complex, WHRN prefers to bind to USH2A, whereas PDZD7 prefers to bind to GPR98. Interaction between WHRN and PDZD7 is the bridge between USH2A and GPR98. Additionally, the USH2 quaternary complex has a variable stoichiometry. (PMID: 25406310)

Synonyms: WHRN-USH2A-PDZD7-GPR98 complex; Usher Syndrome Type 2 complex
Functions: G protein-coupled receptor signaling pathway; visual perception
Disease: Usher syndrome (USH) is the leading genetic cause of combined hearing and vision loss. Among the three USH clinical types, type 2 (USH2) occurs most commonly. USH2A, GPR98 (ADGRV1), and WHRN are three known causative genes of USH2, whereas PDZD7 is a modifier gene found in USH2 patients ( PMID: 25406310).
Cell line: HEK293 cells
Purification: pull down
Reference: PMID 25406310

Subunits (4):
- ADGRV1 (adhesion G protein-coupled receptor V1): Adhesion G-protein coupled receptor V1
- PDZD7 (PDZ domain containing 7): PDZ domain-containing protein 7
- USH2A (usherin): Usherin
- WHRN (whirlin): Whirlin; 2 copies
